# salicylate biosynthesis isochorismate synthase (pchA, PA4231)

Organism: Pseudomonas aeruginosa PAO1
Location: Cytoplasmic
General function: pyochelin biosynthetic process, salicylic acid biosynthetic process, biosynthetic process
Specific function: isochorismate synthase activity